Selenium
Mus musculus, Comparative Toxicogenomics Database, MeSH D012643

Selenium results in increased expression of mRNA:
- Aox3, Cyp2d13, Cyp7b1, Cyp8b1, Glrx, Gsta2, Gsta4, Gstt2, Hsd17b11, Hsd3b2, Hsd3b5 (PMID 16170372)
- Cebpa, Fbp1, Hnf1b, Nos3, Pfkfb3, Pik3r1, Ppara, Selenow, Sell, Shmt1, Srebf1 (PMID 28810182)
- Gpx3 (PMID 15894816)

Selenium deficiency results in increased expression of mRNA:
- Akr1c14, Aldh1b1, Aox3, Cyp2a5, Cyp2b10, Cyp2b9, Cyp2c70, Cyp2d13, Cyp7b1, Cyp8b1, Decr2, Fdft1, Glrx, Gsta2, Gsta4, Gstt2, Hsd17b11, Hsd3b2, Hsd3b5, Nox4 (PMID 16170372)
- Il1b (PMID 25187657)

Selenium deficiency results in decreased expression of mRNA:
- Dio1, Selenow, Txnrd1 (PMID 16170372)
- Gpx1, Gpx2 (PMID 15795427)
- Dnajb3 (PMID 19367646)
- Msrb1 (PMID 12792026)

Selenium affects the activity of protein:
- Hmox1, Nfe2l2, Nqo1 (PMID 18279678)
- Gpx1 (PMID 17513408)
- Txnrd1 (PMID 19076066)

Selenium affects the expression of protein:
- Gpx1, Selenop (PMID 17709542)
- Apoe (PMID 17996733)
- Hmox1 (PMID 18279678)

Selenium results in decreased expression of protein:
- Ifng, Il4 (PMID 14624943)
- Bax (PMID 17997286)
- Spp1 (PMID 15318939)

Selenium results in increased activity of protein:
- Casp3 (PMID 15318939)
- Cat (PMID 3456598)
- Dio1 (PMID 16959840)
- Dio2 (PMID 15471965)

Selenium results in decreased expression of mRNA:
- Enpp1, Mapk8, Ppargc1a, Trib3 (PMID 28810182)

Selenium results in decreased activity of protein:
- Casp3, Casp9 (PMID 17997286)
- Nqo1 (PMID 28810182)

Selenium affects the expression of mRNA:
- Gpx1, Selenow, Selenoh (PMID 19076066)

Selenium deficiency results in decreased expression of protein:
- Selenof, Txnrd1 (PMID 16170372)
- Gpx4 (PMID 34970773)

Selenium deficiency results in decreased activity of protein:
- Gpx1, Gpx2 (PMID 15795427)

Selenium deficiency results in increased expression of protein:
- Alox15 (PMID 34970773)

Selenium affects the expression of:
- Gpx5 (PMID 10542376)

Selenium results in decreased phosphorylation of protein:
- Mapk8 (PMID 17997286)

Interactions in context:
- [Sodium Selenite results in increased abundance of Selenium] inhibits the reaction [[Vancomycin co-treated with Neomycin co-treated with Ampicillin co-treated with Metronidazole co-treated with Amphotericin B] results in increased expression of ABCC2 mRNA] (PMID 36464106)
- [Sodium Selenite results in increased abundance of Selenium] inhibits the reaction [[Vancomycin co-treated with Neomycin co-treated with Ampicillin co-treated with Metronidazole co-treated with Amphotericin B] results in increased expression of ABCG2 mRNA] (PMID 36464106)
- [Sodium Selenite results in increased abundance of Selenium] inhibits the reaction [[Vancomycin co-treated with Neomycin co-treated with Ampicillin co-treated with Metronidazole co-treated with Amphotericin B] results in decreased expression of ABCG5 mRNA] (PMID 36464106)
- Selenium inhibits the reaction [Cadmium results in decreased expression of ADCY9 mRNA] (PMID 29656123)
- Selenium inhibits the reaction [Hydrogen Peroxide results in decreased phosphorylation of and results in decreased activity of AKT1 protein] (PMID 17997286)
- Selenomethionine inhibits the reaction [Selenium deficiency results in increased expression of ALOX15 protein] (PMID 34970773)
- Sodium Selenite inhibits the reaction [Selenium deficiency results in increased expression of ALOX15 protein] (PMID 34970773)
- 2-chloro-5-nitrobenzanilide inhibits the reaction [[Selenium co-treated with IL4 protein] results in increased activity of ARG1 protein] (PMID 21775527)
- 4-benzhydryloxy-1-(3-(1H-tetrazol-5-yl-)-propyl)piperidine inhibits the reaction [[Selenium co-treated with IL4 protein] results in increased activity of ARG1 protein] (PMID 21775527)
- Leflunomide inhibits the reaction [[Selenium co-treated with IL4 protein] results in increased activity of ARG1 protein] (PMID 21775527)
- Rosiglitazone promotes the reaction [[Selenium co-treated with IL4 protein] results in increased activity of ARG1 protein] (PMID 21775527)
- [Selenium co-treated with IL4 protein] results in increased activity of ARG1 protein (PMID 21775527)
- [Selenium co-treated with IL4 protein] results in increased expression of ARG1 mRNA (PMID 21775527)
- Selenium inhibits the reaction [Cadmium results in decreased expression of BCL2 mRNA] (PMID 32058163)
- Selenium inhibits the reaction [Cadmium results in decreased expression of BCL2 protein] (PMID 32058163)
- Selenium inhibits the reaction [Cadmium results in increased activity of CASP3 protein] (PMID 32058163)
- Selenium inhibits the reaction [Cadmium results in increased expression of CDKN1A mRNA] (PMID 29656123)
- [fulvic acid co-treated with Selenium deficiency] affects the metabolism of COL1A1 protein (PMID 8435081)
- [fulvic acid co-treated with Selenium deficiency] affects the metabolism of COL2A1 protein (PMID 8435081)
- Selenium inhibits the reaction [Cadmium results in increased expression of CXCR7 mRNA] (PMID 29656123)
- [Sodium Selenite results in increased abundance of Selenium] inhibits the reaction [[Vancomycin co-treated with Neomycin co-treated with Ampicillin co-treated with Metronidazole co-treated with Amphotericin B] results in decreased expression of CYP27A1 mRNA] (PMID 36464106)
- [Sodium Selenite results in increased abundance of Selenium] inhibits the reaction [[Vancomycin co-treated with Neomycin co-treated with Ampicillin co-treated with Metronidazole co-treated with Amphotericin B] results in decreased expression of CYP7A1 mRNA] (PMID 36464106)
- [Sodium Selenite results in increased abundance of Selenium] inhibits the reaction [[Vancomycin co-treated with Neomycin co-treated with Ampicillin co-treated with Metronidazole co-treated with Amphotericin B] results in decreased expression of CYP8B1 mRNA] (PMID 36464106)
- Selenium inhibits the reaction [Iodine results in decreased activity of DIO1 protein] (PMID 17044649)
- Selenium inhibits the reaction [Iodine results in decreased expression of DIO1 mRNA] (PMID 17044649)
- Selenium inhibits the reaction [potassium iodate results in decreased activity of DIO1 protein] (PMID 18095564)
- [Selenium co-treated with Selenium] results in decreased expression of DNAJB3 mRNA (PMID 19367646)
- [Sodium Selenite results in increased abundance of Selenium] inhibits the reaction [[Vancomycin co-treated with Neomycin co-treated with Ampicillin co-treated with Metronidazole co-treated with Amphotericin B] results in increased expression of FASN mRNA] (PMID 36464106)
- [Sodium Selenite results in increased abundance of Selenium] inhibits the reaction [[Vancomycin co-treated with Neomycin co-treated with Ampicillin co-treated with Metronidazole co-treated with Amphotericin B] results in increased activity of GPT protein] (PMID 36464106)
- Selenium deficiency inhibits the reaction [IL4 protein results in increased expression of GPX1 protein] (PMID 21775527)
- Selenium deficiency inhibits the reaction [Lipopolysaccharides results in increased expression of GPX1 protein] (PMID 21775527)
- Selenium deficiency results in decreased expression of and results in decreased activity of GPX1 protein (PMID 16170372)
- GPX4 gene mutant form results in decreased abundance of Selenium (PMID 16246897)
- Selenomethionine inhibits the reaction [Selenium deficiency results in decreased expression of GPX4 protein] (PMID 34970773)
- Sodium Selenite inhibits the reaction [Selenium deficiency results in decreased expression of GPX4 protein] (PMID 34970773)
- [Sodium Selenite results in increased abundance of Selenium] inhibits the reaction [[Vancomycin co-treated with Neomycin co-treated with Ampicillin co-treated with Metronidazole co-treated with Amphotericin B] results in increased expression of HMGCR mRNA] (PMID 36464106)
- NFE2L2 protein affects the reaction [Selenium affects the activity of HMOX1 protein] (PMID 18279678)
- [Selenium deficiency co-treated with 4-(benzo(b)thiophen-2-yl)-3-bromo-5-hydroxydihydrofuran-2(3H)-one co-treated with Lipopolysaccharides] results in increased expression of HPGDS mRNA (PMID 21669866)
- [Selenium deficiency co-treated with 4-(benzo(b)thiophen-2-yl)-3-bromo-5-hydroxydihydrofuran-2(3H)-one co-treated with Lipopolysaccharides] results in increased expression of HPGDS protein (PMID 21669866)
- [Selenium deficiency co-treated with parthenolide co-treated with Lipopolysaccharides] results in increased expression of HPGDS mRNA (PMID 21669866)
- [Selenium deficiency co-treated with parthenolide co-treated with Lipopolysaccharides] results in increased expression of HPGDS protein (PMID 21669866)
- [Selenium deficiency co-treated with Rosiglitazone] results in increased expression of HPGDS protein (PMID 21669866)
- Selenium inhibits the reaction [lipopolysaccharide, Escherichia coli O111 B4 results in increased activity of IKBKB protein] (PMID 17439952)
- [Drugs, Chinese Herbal co-treated with Selenium] results in increased expression of IL10 mRNA (PMID 24626144)
- [Selenium co-treated with Lipopolysaccharides co-treated with IL4 protein] results in decreased expression of IL1B mRNA (PMID 21775527)
- Selenium inhibits the reaction [lipopolysaccharide, E coli O55-B5 results in increased expression of IL1B mRNA] (PMID 17630198)
- 2-chloro-5-nitrobenzanilide inhibits the reaction [[Selenium co-treated with IL4 protein] results in increased expression of MRC1 mRNA] (PMID 21775527)
- [Selenium co-treated with IL4 protein] results in increased expression of MRC1 mRNA (PMID 21775527)
- [Selenium co-treated with Lipopolysaccharides co-treated with IL4 protein] results in decreased expression of TNF mRNA (PMID 21775527)
- [Selenium co-treated with Vitamin E co-treated with Vanadium co-treated with Chromium] results in increased expression of INS1 mRNA (PMID 20108212)
- [Selenium co-treated with Vitamin E co-treated with Vanadium co-treated with Chromium] results in increased expression of INS1 protein (PMID 20108212)
- Selenium inhibits the reaction [Cadmium results in increased expression of JUN mRNA] (PMID 32058163)
- Selenium inhibits the reaction [Cadmium results in increased expression of JUN protein] (PMID 32058163)
- [Sodium Selenite results in increased abundance of Selenium] inhibits the reaction [[Vancomycin co-treated with Neomycin co-treated with Ampicillin co-treated with Metronidazole co-treated with Amphotericin B] results in increased expression of LDLR mRNA] (PMID 36464106)
- [Sodium Selenite results in increased abundance of Selenium] inhibits the reaction [[Vancomycin co-treated with Neomycin co-treated with Ampicillin co-treated with Metronidazole co-treated with Amphotericin B] results in increased expression of LPIN1 mRNA] (PMID 36464106)
- LRP8 protein affects the abundance of Selenium (PMID 17314095, 17553992)
- LRP8 protein affects the susceptibility to Selenium (PMID 18172410)
- LRP8 protein results in increased uptake of Selenium (PMID 19007311)
- Selenium results in increased phosphorylation of and results in increased activity of MAPK1 protein (PMID 17997286)
- Selenium results in increased phosphorylation of and results in increased activity of MAPK3 protein (PMID 17997286)
- Selenium inhibits the reaction [Iodine results in decreased expression of MBP mRNA] (PMID 16229266)
- Selenium deficiency results in decreased expression of and results in decreased activity of MSRB1 protein (PMID 12792026, 16170372)
- [Drugs, Chinese Herbal co-treated with Selenium] inhibits the reaction [Lipopolysaccharides results in increased phosphorylation of and results in increased degradation of NFKBIA protein] (PMID 24626144)
- Selenium inhibits the reaction [lipopolysaccharide, E coli O55-B5 results in increased degradation of NFKBIA protein] (PMID 17630198)
- Selenium inhibits the reaction [lipopolysaccharide, Escherichia coli O111 B4 results in decreased expression of NFKBIA protein] (PMID 17439952)
- [Drugs, Chinese Herbal co-treated with Selenium] results in decreased expression of NOS2 mRNA (PMID 24626144)
- Selenium inhibits the reaction [lipopolysaccharide, E coli O55-B5 results in increased expression of NOS2 mRNA] (PMID 17630198)
- [Selenium inhibits the reaction [lipopolysaccharide, E coli O55-B5 results in increased expression of NOS2 mRNA]] which results in decreased chemical synthesis of Nitric Oxide (PMID 17630198)
- Selenium inhibits the reaction [Lipopolysaccharides results in increased expression of NOS2 mRNA] (PMID 14734799)
- Selenium inhibits the reaction [Lipopolysaccharides results in increased expression of NOS2 protein] (PMID 14734799)
- N-TUTCA2 affects the abundance of Selenium (PMID 15638810)
- Selenium inhibits the reaction [Cadmium results in increased cleavage of PARP1 protein] (PMID 32058163)
- PPARG protein promotes the reaction [Selenium inhibits the reaction [lipopolysaccharide, Escherichia coli O111 B4 results in increased expression of PTGS2 protein]] (PMID 17439952)
- Selenium promotes the reaction [lipopolysaccharide, Escherichia coli O111 B4 results in increased activity of PPARG protein] (PMID 17439952)
- [Selenium deficiency co-treated with parthenolide co-treated with Lipopolysaccharides] results in decreased expression of PTGES mRNA (PMID 21669866)
- [Selenium deficiency co-treated with parthenolide co-treated with Lipopolysaccharides] results in decreased expression of PTGES protein (PMID 21669866)
- Selenium deficiency promotes the reaction [Lipopolysaccharides results in increased expression of PTGS2 protein] (PMID 11978490)
- Selenium deficiency promotes the reaction [[Lipopolysaccharides results in increased expression of PTGS2 protein] which results in increased chemical synthesis of Dinoprostone] (PMID 11978490)
- Selenium inhibits the reaction [lipopolysaccharide, Escherichia coli O111 B4 results in increased expression of PTGS2 protein] (PMID 17439952)
- Selenium inhibits the reaction [Lipopolysaccharides affects the localization of RELA protein] (PMID 14734799)
- SELENOP protein affects the abundance of Selenium (PMID 12521380, 12574155, 17014962)
- SELENOP protein affects the susceptibility to Selenium (PMID 18172410)
- SELENOP protein affects the transport of and affects the abundance of Selenium (PMID 15638810, 23038251)
- SELENOP protein results in increased transport of Selenium (PMID 17961124)
- [Sodium Selenite results in increased abundance of Selenium] inhibits the reaction [[Vancomycin co-treated with Neomycin co-treated with Ampicillin co-treated with Metronidazole co-treated with Amphotericin B] results in increased expression of SREBF1 mRNA] (PMID 36464106)
- [Selenium deficiency co-treated with parthenolide co-treated with Lipopolysaccharides] results in decreased expression of TBXAS1 mRNA (PMID 21669866)
- [Selenium deficiency co-treated with parthenolide co-treated with Lipopolysaccharides] results in decreased expression of TBXAS1 protein (PMID 21669866)
- [Benzene co-treated with Selenium] results in increased activity of TERT protein (PMID 19080380)
- Selenium promotes the reaction [Drugs, Chinese Herbal inhibits the reaction [Carbon Tetrachloride results in increased expression of TGFB1 mRNA]] (PMID 14991942)
- Selenium promotes the reaction [Drugs, Chinese Herbal inhibits the reaction [Carbon Tetrachloride results in increased expression of TGFB1 protein]] (PMID 14991942)
- Selenium inhibits the reaction [Iodine results in increased expression of THRA mRNA] (PMID 17555094)
- Selenium inhibits the reaction [Iodine results in increased expression of THRB mRNA] (PMID 17555094)
- [Drugs, Chinese Herbal co-treated with Selenium] results in decreased expression of TNF mRNA (PMID 24626144)
- Selenium inhibits the reaction [Hydrogen Peroxide results in decreased expression of TUBB3-PS1 protein] (PMID 17997286)

Effects on cell and tissue processes:
- [Sodium Selenite results in increased abundance of Selenium] inhibits the reaction [[Vancomycin co-treated with Neomycin co-treated with Ampicillin co-treated with Metronidazole co-treated with Amphotericin B] results in increased alkaline phosphatase activity], in Plasma (PMID 36464106)
- Selenium inhibits the reaction [Cadmium results in increased apoptotic process], in Leydig Cells, Cell Line, Transformed (PMID 32058163)
- [Sodium Selenite results in increased abundance of Selenium] inhibits the reaction [[Vancomycin co-treated with Neomycin co-treated with Ampicillin co-treated with Metronidazole co-treated with Amphotericin B] affects bile acid metabolic process], in Plasma (PMID 36464106)
- Selenium inhibits the reaction [Cadmium results in decreased cellular metabolic process], in Leydig Cells, Cell Line, Transformed (PMID 32058163)
- [Sodium Selenite results in increased abundance of Selenium] inhibits the reaction [[[Vancomycin co-treated with Neomycin co-treated with Ampicillin co-treated with Metronidazole co-treated with Amphotericin B] affects cholesterol metabolic process] which results in increased abundance of Cholesterol], in Hepatocytes (PMID 36464106)
- Selenium results in increased glutathione peroxidase activity, in Liver (PMID 28810182)
- [fulvic acid co-treated with Selenium deficiency] results in decreased ossification, in Cartilage (PMID 8291220)
- Selenium deficiency results in increased positive regulation of apoptotic process, in Spermatozoa (PMID 34970773)
- Selenomethionine inhibits the reaction [Selenium deficiency results in increased positive regulation of apoptotic process], in Spermatozoa (PMID 34970773)
- Sodium Selenite inhibits the reaction [Selenium deficiency results in increased positive regulation of apoptotic process], in Spermatozoa (PMID 34970773)
- Selenium deficiency results in decreased positive regulation of cell population proliferation, in Spermatozoa (PMID 34970773)
- Selenomethionine inhibits the reaction [Selenium deficiency results in decreased positive regulation of cell population proliferation], in Spermatozoa (PMID 34970773)
- Sodium Selenite inhibits the reaction [Selenium deficiency results in decreased positive regulation of cell population proliferation], in Spermatozoa (PMID 34970773)
- [Selenium co-treated with Drugs, Chinese Herbal] inhibits the reaction [Lipopolysaccharides results in increased positive regulation of p38MAPK cascade], in Cells, Cultured (PMID 24626144)
- Selenium inhibits the reaction [[Cadmium results in increased reactive oxygen species metabolic process] which results in increased abundance of Reactive Oxygen Species], in Leydig Cells, Cell Line, Transformed (PMID 32058163)
- [fulvic acid co-treated with Selenium deficiency] results in decreased regulation of cartilage development, in Cartilage (PMID 8291220)
- [fulvic acid co-treated with Selenium deficiency] affects regulation of collagen metabolic process, in Bone and Bones (PMID 8435081)
- [fulvic acid co-treated with Selenium deficiency] affects regulation of collagen metabolic process, in Cartilage (PMID 8435081)
- [Selenium co-treated with Vitamin A co-treated with Ascorbic Acid co-treated with Vitamin E] inhibits the reaction [6-hydroxy-5-((p- sulfophenyl)azo)-2-naphthalenesulfonic acid disodium salt results in increased replication-born double-strand break repair via sister chromatid exchange], in Bone Marrow (PMID 22342611)
- Selenium affects S-adenosylhomocysteine metabolic process, in Liver (PMID 28810182)
- Selenium results in increased spermatogenesis, in Spermatozoa (PMID 34970773)
- Selenium results in increased thioredoxin-disulfide reductase activity, in Liver (PMID 28810182)
- Selenium results in increased triglyceride biosynthetic process, in Plasma (PMID 28810182)
